MNXR205783: reaction in the MetaNetX namespace

Reaction: Fe(2+) (MNXM1370983) + biliverdin IXalpha (MNXM416) + 3 NADP(+) (MNXM5) + CO (MNXM726637) + 3 H2O (WATER) = Protoheme (MNXM1582975) + 3 H(+) (MNXM1) + 3 O2 (MNXM735438) + 3 NADPH (MNXM738702)
Mass and charge balanced.
Compounds:
- Fe(2+) (MNXM1370983; chebi:29033), Fe, charge 2, SMILES [Fe+2]
- biliverdin IXalpha (MNXM416; chebi:57991), C33H32N4O6, charge -2, SMILES C=CC1=C(C)/C(=C/C2=N/C(=C\C3=C(CCC(=O)[O-])C(C)=C(/C=C4\NC(=O)C(C)=C4C=C)N3)C(CCC(=O)[O-])=C2C)NC1=O
- NADP(+) (MNXM5; chebi:58349), C21H25N7O17P3, charge -3, SMILES NC(=O)C1=CC=C[N+]([C@@H]2O[C@H](COP(=O)([O-])OP(=O)([O-])OC[C@H]3O[C@@H](N4C=NC5=C4N=CN=C5N)[C@H](OP(=O)([O-])[O-])[C@@H]3O)[C@@H](O)[C@H]2O)=C1
- CO (MNXM726637; chebi:17245), CO, charge 0, SMILES [C-]#[O+]
- H2O (WATER; mnx:WATER), H2O, charge 0, SMILES [H]O[H]
- Protoheme (MNXM1582975; vmhM:pheme), C34H32FeN4O4, charge 0, SMILES C=CC1=C2/C=C3\N=C(/C=C4\N=C(/C=C5[N-]C(=C\C(=C1C)N2)/C(C=C)=C\5C)C(C)=C4CCC(=O)[O-])C(CCC(=O)O)=C3C.[Fe+2]
- H(+) (MNXM1; mnx:PROTON), H, charge 1, SMILES [H+]
- O2 (MNXM735438; chebi:15379), O2, charge 0, SMILES O=O
- NADPH (MNXM738702; chebi:57783), C21H26N7O17P3, charge -4, SMILES NC(=O)C1=CN([C@@H]2O[C@H](COP(=O)([O-])OP(=O)([O-])OC[C@H]3O[C@@H](N4C=NC5=C4N=CN=C5N)[C@H](OP(=O)([O-])[O-])[C@@H]3O)[C@@H](O)[C@H]2O)C=CC1

The same reaction in each source database:
- VMH HOXG: 3 O2 + 5 h + 3 Nicotinamide adenine dinucleotide phosphate - reduced + Protoheme => 3 Water + 3 Nicotinamide adenine dinucleotide phosphate + biliverdin(2-) + carbon monoxide + Fe2+
